Pathway figure: Pathways linking local obesity-induced inflammation to systemic insulin resistance
Paper: Chronic Adipose Tissue Inflammation Linking Obesity to Insulin Resistance and Type 2 Diabetes. Federica Zatterale, et al. Front Physiol. 2019;10:1607. PMC7000657, F1
Automatic matches of the figure's words to Homo sapiens gene names (unchecked): MAPK8, MAPK9, MAPK10, NFKB1, NFKB2, REL, RELA, RELB, AKT1, PIK3CA, PIK3CG, PIK3R3, PIK3R4, PIK3CB, PIK3CD, PIK3R5, PIK3R6, CCL2, SLC2A4, IL6, TNF

Caption: Pathways linking local obesity-induced inflammation to systemic insulin resistance. Obesity results in the activation of the inflammatory signaling pathways mediated by JNK and nuclear factor-kappa B (NF-κB). Once activated, these pathways induce the production of several pro-inflammatory cytokines in adipocytes, which contribute to insulin resistance and pro-inflammatory macrophages infiltration. Activation of the JNK signaling pathway starts the transcription of pro-inflammatory genes and inhibits the insulin signaling pathway through the insulin receptor substrate-1 (IRS-1) inhibitory serine phosphorylation, which reduces the phosphatidylinositol 3-kinase (PI3K)/protein kinase B (PKB) signaling pathway. Instead, NF-κB signaling pathway activation culminates in the increased expression of several NF-κB target genes such as tumor necrosis factor-α (TNF-α), interleukin-6 (IL-6), and monocyte chemotactic protein-1 (MCP-1), which leads to serine phosphorylation of IRS-1, therefore preventing insulin signaling. The inflammatory mediators including free fatty acids (FFA), IL-6, TNF-α, and MCP-1 also spread through systemic circulation and activate JNK and NF-κB signaling pathways in the liver and skeletal muscle, inhibiting systemic insulin signaling. GLUT4, glucose transporter type 4.
